Automatic matches of the figure's words to Homo sapiens gene names (unchecked): SRC, GRB2, SOS1, PTEN, PDK1, STAT3, ATF2

Caption: In silico knockout of PLCγ1 in the HGF stimulated signalling network. A knockout of PLCγ1 does not influence the ERK1/2 pathway in the HGF stimulated network, ERK1/2 is still active. Regarding the text box colors see figure 3.
Paper: Host-pathogen systems biology: logical modelling of hepatocyte growth factor and Helicobacter pylori induced c-Met signal transduction. Raimo Franke, et al. BMC Syst Biol. 2008;2:4-4. PMC2254585, F5
Pathway figure: In silico knockout of PLCG1 in the HGF stimulated signalling network
